Organism: Homo sapiens

Regulation collected from pathway and interaction resources:
MAPK10 (Mitogen-activated protein kinase 10) inhibits [this gene product] [ELM, SIGNOR, iPTMnet; PMID 20865152, 18553930]
MAPK8 (Mitogen-activated protein kinase 8) inhibits [this gene product] [ELM, Kinexus, SIGNOR, iPTMnet; PMID 20865152, 18553930]
MAPK9 (Mitogen-activated protein kinase 9) inhibits [this gene product] [ELM, SIGNOR, iPTMnet; PMID 20865152, 18553930]
TP53 (Cellular tumor antigen p53) activates [this gene product] [SPIKE, Wang; PMID 18431400]
TP53 (Cellular tumor antigen p53) induces transcription of [this gene product] [DoRothEA-A, DoRothEA-reviews, PAZAR, DoRothEA confidence A; PMID 18431400, 21394211]
Phosphorylation at Ser93 by MAPK10 [SIGNOR; PMID 18553930]; MAPK9 [SIGNOR; PMID 18553930]; MAPK8 [KEA, SIGNOR; PMID 18553930]
Phosphorylation at Thr201 by MAPK8 [KEA; PMID 18553930]
Phosphorylation at Thr204 by MAPK8 [KEA; PMID 18553930]

Intercellular roles and location: intracellular, transmembrane

Target: PPM1J
Identifier: Q5JR12
Protein name: Protein phosphatase 1J